Regulon: PhnF regulon
Species: Rhizobium etli CFN 42
Database: RegPrecise 3
Biological process: Phosphonate utilization
Regulator family: GntR/Others
Regulator locus tag: RHE_CH00168
Regulog: PhnF - Rhizobiales
Regulator type: Transcription factor
Regulation mode: repressor
Size: 15 genes in 2 operons
Method: comparative genomics reconstruction; positions are relative to the first gene's start codon

Regulated operons:
- phnF. Site: ATGTCTATTGATATAGACAA at -94 (score 6.4). Genes: phnF (RHE_CH00168): Transcriptional regulator for phosphonate utilization, GntR family.
- phnG-phnH-phnI-phnJ-phnK-phnL-phnO-phnC-phnD-phnE2-phnE-rcsF-phnM-phnN. Site: TTGTCTATATCAATAGACAT at -35 (score 6.4). Genes: phnG (RHE_CH00167): Methylphosphonate degradation complex, carbon-phosphorus lyase subunit PhnG; phnH (RHE_CH00166): Methylphosphonate degradation complex, carbon-phosphorus lyase subunit PhnH; phnI (RHE_CH00165): Methylphosphonate degradation complex, carbon-phosphorus lyase subunit PhnI; phnJ (RHE_CH00164): Methylphosphonate degradation complex, carbon-phosphorus lyase subunit PhnJ; phnK (RHE_CH00163): Methylphosphonate degradation complex, carbon-phosphorus lyase subunit PhnK; phnL (RHE_CH00162): Methylphosphonate degradation complex, carbon-phosphorus lyase subunit PhnL; phnO (RHE_CH00161): Aminoalkylphosphonic acid N-acetyltransferase; phnC (RHE_CH00160): Phosphonate ABC transporter ATP-binding protein (TC 3.A.1.9.1); phnD (RHE_CH00159): Phosphonate ABC transporter phosphate-binding periplasmic component (TC 3.A.1.9.1); phnE2 (RHE_CH00158): Phosphonate ABC transporter permease protein phnE2 (TC 3.A.1.9.1); phnE (RHE_CH00157): Phosphonate ABC transporter permease protein (TC 3.A.1.9.1); rcsF (RHE_CH00156): Protein RcsF involved in phosphonates utilization; phnM (RHE_CH00155): Alpha-D-ribose-1-methylphosphonate-5-triphosphate hydrolase; phnN (RHE_CH00154): Ribose 1,5-bisphosphokinase activity (phosphoribosyl diphosphate forming).
